Pathway figure: Schematic representation of the role of oxysterols in the Hh signalling pathway
Paper: An update on oxysterol biochemistry: New discoveries in lipidomics. William J. Griffiths, et al. Biochem Biophys Res Commun. 2018 Oct 7;504(3):617-622. PMC6381446, F2
Candidate Homo sapiens genes, from OCR of the figure and alias matching: SHH, PTCH1, SMO
